Regulon: glmS regulon
Organism: Macrococcus caseolyticus JCSC5402
Source: RegPrecise 3
Regulator type: RNA regulatory element
Size: 1 genes in 1 operons
Method: comparative genomics reconstruction; positions are relative to the first gene's start codon
Biological process: Amino sugar metabolism
Effector: Glucosamine-6-phosphate
Regulator family: RF00234
Regulog: glmS - Staphylococcaceae

Regulated operons:
- glmS. Element: CTGAATATACAGCGC... at -206 (score 98.6). Genes: glmS (MCCL_0324): Glucosamine--fructose-6-phosphate aminotransferase [isomerizing] (EC 2.6.1.16).
